Caption: Shown is the concluding summary diagram of this study. First, our findings suggest that PTHrP is predominantly expressed by cells in the dental follicle and root surface, where active cementogenensis takes place. Second, our findings collectively suggest that the PPR signalling in Osx+ dental mesenchymal progenitors is important in several critical aspects, such as cell survival, proliferation and differentiation into cementoblasts. Deletion of the PPR signalling in these progenitors leads to defects in survival, proliferation and differentiation of these cells, leading to truncated dental roots and dysregulated cementum formation. Furthermore, HDAC4 appears to be one of the major downstream mediators of the PPR signalling in dental mesenchymal progenitors.
Paper: Parathyroid hormone receptor signalling in osterix-expressing mesenchymal progenitors is essential for tooth root formation. Wanida Ono, et al. Nat Commun. 2016;7:11277. PMC4832076, Figure 10
Pathway figure: Parathyroid hormone receptor signalling in osterix-expressing mesenchymal progenitors is essential for tooth root formation
